Pathway: tRNA modification
Organism: Escherichia coli (strain K12 / DH10B)

Class: tRNA modification

Member: tRNA-cytidine(32) 2-sulfurtransferase, gene ttcA (ECDH10B_1465), UniProt B1XCH3, EC 2.8.1.-
  cytidine(32) in tRNA + S-sulfanyl-L-cysteinyl-[cysteine desulfurase] + AH2 + ATP => 2-thiocytidine(32) in tRNA + L-cysteinyl-[cysteine desulfurase] + A + AMP + diphosphate + H(+) [RHEA:57048]
  Cofactors: Mg(2+), [4Fe-4S] cluster
  Location: Cytoplasm
  Evidence for the pathway: by sequence model
Member: Sulfur carrier protein TusA, gene tusA (ECDH10B_3644), UniProt B1X7S8
  Location: Cytoplasm
  Function: Sulfur carrier protein involved in sulfur trafficking in the cell. Part of a sulfur-relay system required for 2-thiolation during synthesis of 2-thiouridine of the modified wobble base 5-methylaminomethyl-2-thiouridine (mnm(5)s(2)U) in tRNA. Interacts with IscS and stimulates its cysteine desulfurase activity. Accepts an activated sulfur from IscS, which is then transferred to TusD, and thus determines the direction of sulfur flow from IscS to 2-thiouridine formation. Also appears to be involved in sulfur transfer for the biosynthesis of molybdopterin.
  Evidence for the pathway: by sequence model
